Trans-aconitate 3-methyltransferase (TMT1, YER175C, UniProt P32643)

Organism: Saccharomyces cerevisiae S288C
EC: 2.1.1.145
Location: Cytoplasm
General function: Involved in methyltransferase activity
Specific function: Catalyzes the S-adenosylmethionine monomethyl esterification of trans-aconitate and 3-isopropylmalate at high affinity and of other molecules like cis-aconitate, isocitrate, and citrate at lower velocities and affinities. The function of trans-aconitate methylation appears to be in reducing the toxicity of this spontaneous breakdown product of cis-aconitate. The role of 3-isopropylmalate methylation is unclear but may represent a metabolic branch at 3-isopropylmalate, where some of the material is taken in the pathway leading to leucine and some is taken in a pathway to the 3-isopropylmalate methyl ester, a molecule that provides a signal to switch from vegetative to invasive growth in response to amino acid starvation

Reactions
3-Isopropylmalate + S-Adenosylmethionine => S-Adenosylhomocysteine + 3-hydroxy-2-isopropyl-4-methoxy-4-oxobutanoate
trans-Aconitic acid + S-Adenosylmethionine => S-Adenosylhomocysteine + (2E)-3-(methoxycarbonyl)pent-2-enedioic acid

Metabolites
(2E)-2-(methoxycarbonylmethyl)but-2-enedioic acid; S-Adenosylhomocysteine; S-Adenosylmethionine; trans-Aconitic acid; 3-Isopropylmalate; S-Adenosyl-L-methionine; 3-hydroxy-2-isopropyl-4-methoxy-4-oxobutanoate; (2E)-3-(methoxycarbonyl)pent-2-enedioic acid

Gene Ontology
Function: catalytic activity; transferase activity; transferase activity, transferring one-carbon groups; methyltransferase activity
Process: metabolic process

References
PMID 9169868, PMID 11695919, PMID 14562095, PMID 14562106, PMID 15147181, PMID 18092814, PMID 18407956